A biochemical reaction

[Equation]
Homotrypanothione + NADP+ <=> Homotrypanothione disulfide + NADPH + H+

[Compounds]
- NADPH (C00005, C21H30N7O17P3)
- NADP+ (C00006, C21H29N7O17P3)
- H+ (C00080, H)
- Homotrypanothione (C16567, C28H51N9O10S2)
- Homotrypanothione disulfide (C16568, C28H49N9O10S2)

[Substrate-product pairs]
- NADPH / NADP+ (RC00001)
- Homotrypanothione / Homotrypanothione disulfide (RC01003)

[Pathways]
- Glutathione metabolism (map00480)

The reaction described above: homotrypanothione:NADP+ oxidoreductase
KEGG reaction R08357

[Enzymes]
- trypanothione-disulfide reductase (EC 1.8.1.12)

[Orthologs]
- trypanothione-disulfide reductase (TRYR, K04283)
